Emerging agents that target signaling pathways to eradicate colorectal cancer stem cells
Emerging agents that target signaling pathways to eradicate colorectal cancer stem cells. Valdenizia R. Silva, et al. Cancer Commun (Lond). 2021 Dec;41(12):1275-1313. PMC8696218, F1

The Wnt/β‐catenin signaling pathway. In the absence of Wnt signaling, β‐catenin is bound to a multimeric protein complex that contains APC, GSK‐3β, axin‐1 and CK1α, leading to proteasomal degradation of β‐catenin. In the presence of Wnt signaling, the destruction of the complex function is interrupted. Wnt binds to LRP5/6 and FZD and inhibits the activity of the multimeric protein complex, which makes β‐catenin enter the nucleus, with subsequent translocation to the nucleus, binds to TCF/LEF to form a complex, and then recruits cofactors to initiate downstream gene expression. Abbreviations: APC, adenomatous polyposis coli; CK1α, casein kinase 1α; DVL, dishevelled; EGCG, epigallocatechin gallate; FZD, seven‐pass transmembrane receptor Frizzled; GSK‐3β, glycogen synthase kinase‐3 beta; LEF; lymphoid enhancer factor; LGR5, leucine‐rich repeat‐containing G‐protein‐coupled receptor 5; LRP5/6, single‐pass low‐density lipoprotein receptor‐related protein 5 or 6; MYC, MYC proto‐oncogene, bHLH transcription factor; RSPO, R‐spondin; TCF, T‐cell factor; TNIK, TRAF2‐ and NCK‐interacting kinase; Wnt, wingless

Possible Homo sapiens genes, matched automatically to the figure's text: LGR5, AXIN1, GSK3B, CTNNB1, APC, TNIK, MYC
Possible Mus musculus genes, matched automatically to the figure's text: Lgr5, Axin1, Ctnnb1, Apc, Tnik, Myc
